ARPP21
Organism: Homo sapiens
Identifier: Q9UBL0
Protein name: cAMP-regulated phosphoprotein 21

Regulation collected from pathway and interaction resources:
1. PRKACA (cAMP-dependent protein kinase catalytic subunit alpha) activates ARPP21 [SIGNOR, iPTMnet; PMID 10854908]
2. AR (Androgen receptor) regulates transcription of ARPP21 [HTRIdb; PMID 20610535]
3. Phosphorylation at Ser58 by PRKACA [SIGNOR; PMID 10854908]

Intercellular roles and location: intracellular